MNXR177472: RXN-9439.c

Reaction: afrormosin + beta-D-glucose = afrormosin-7-O-glucoside + H2O
Mass and charge balanced.

The same reaction in each source database:
- ModelSEED rxn25569 (RXN-9439.c): H2O + afrormosin-7-O-glucoside = H+ + beta-D-Glucose + Afrormosin
